3-oxo-C86-trans-methoxy-mycolate-pks13 (cpd22069) in ModelSEED biochemistry

formula C86H167O3R, charge 0; SMILES *C(=O)C(CCCCCCCCCCCCCCCCCCCCCCCCCC)C(=O)CCCCCCCCCCCCCCCC1CC1C(C)CCCCCCCCCCCCCCCC(OC)C(C)CCCCCCCCCCCCCCCCCC

Synonyms: a 3-oxo-C86-trans-methoxy-mycolate-[pks13]

MetaCyc 3-oxo-C86-trans-methoxy-mycolate-pks13

Formed in:
- 2-carboxyl-cerotoyl-pks13 + trans-methoxy-meroacyl-pks13-ks <=> CO2 + 3-oxo-C86-trans-methoxy-mycolate-pks13 (rxn26716, EC 2.1.1.-)
- H+ + RH + CPD1G-252 + 2-carboxyl-cerotoyl-CoA <=> CoA + CO2 + AMP + 3-oxo-C86-trans-methoxy-mycolate-pks13 (rxn44654)
Consumed in:
- 2 H+ + 3-oxo-C86-trans-methoxy-mycolate-pks13 <=> C86-trans-methoxy-mycolate-pks13 (rxn26567, EC 1.-.-.-)